Styrene degradation pathway (EAWAG Biocatalysis/Biodegradation Database)

Styrene Pathway Map
This pathway was started by Dean Kraus, University of Minnesota, Kenneth E. Lind, University of Minnesota, and Andrea Marconi, Universita di Roma Tre and completed by Ryan McLeish, University of Minnesota.
When styrene is heated, exposed to light, or in the presence of a peroxide catalyst, it undergoes polymerization to form polystyrene, a versatile material used in the manufacture of plastics, synthetic rubber, thermal insulation, and packaging. Although polystyrene has many beneficial commercial applications, the styrene monomer is a classified mutagen and a suspected carcinogen. It is highly toxic to aquatic life, although its half-life is less than two days in water. There are several microorganisms that are capable of initiating styrene biodegradation, and metabolism proceeds via one of two known pathways; the principal reaction may either be an ethylene side-chain monooxygenation (Cox et al., 1996) or a 2,3-dioxygenation (Warhurst et al., 1994).
The following is a text-format styrene pathway map. Organisms which can initiate the pathway are given, but other organisms may also carry out later steps. Follow the links for more information on compounds or reactions.
Organisms known to start this pathway: Exophiala jeanselmei; Pseudomonas putida CA-3; Rhodococcus rhodochrous NCIMB 13259.

Reactions in order from the starting compound:
1. Styrene + H+ + NADPH + O2 => Styrene oxide + NADP+ +  H2O; catalysed by styrene monooxygenase (EC 1.14.13.-); rule bt0049: 1,2-Alkene to 1,2-Epoxide; reference: Cox HH, Faber BW, Van Heiningen WN, Radhoe H, Doddema HJ, Harder W. Appl Environ Microbiol (1996) 62(4): 1471-4.
2. Styrene + O2 + NADH + H+ => Styrene cis-glycol + NAD+; catalysed by styrene dioxygenase (EC 1.14.12.-); rule bt0369: mono-carbon-substituted Benzenoid to 1-substituted-2,3-dihydrodihydroxy Benzenoid; reference: Warhurst AM, Clarke KF, Hill RA, Holt RA, Fewson CA. Appl Environ Microbiol (1994) 60(4): 1137-45.
3. Styrene oxide => Phenylacetaldehyde; catalysed by styrene oxide isomerase (EC 5.3.99.7); rule bt0217: Styrene oxide to Phenylacetaldehyde; reference: Cox HH, Faber BW, Van Heiningen WN, Radhoe H, Doddema HJ, Harder W. Appl Environ Microbiol (1996) 62(4): 1471-4.
4. Styrene cis-glycol + NAD+ => 3-Vinylcatechol + NADH + H+; catalysed by cis-1,2-dihydrobenzene-1,2-diol dehydrogenase (EC 1.3.1.19); rule bt0255: vic-Dihydrodihydroxyaromatic to vic-Dihydroxyaromatic; reference: Warhurst AM, Clarke KF, Hill RA, Holt RA, Fewson CA. Appl Environ Microbiol (1994) 60(4): 1137-45.
5. Phenylacetaldehyde + NAD+ + OH- => Phenylacetate + NADH + H+; catalysed by phenylacetaldehyde dehydrogenase (EC 1.2.1.39); rule bt0003: Aldehyde to Carboxylate; reference: Cox HH, Faber BW, Van Heiningen WN, Radhoe H, Doddema HJ, Harder W. Appl Environ Microbiol (1996) 62(4): 1471-4.
6. 3-Vinylcatechol + O2 => (2E,4Z)-2-Hydroxy-6-oxoocta-2,4,7-trienoate + H+; catalysed by catechol 2,3-dioxygenase (EC 1.13.11.2); rule bt0008: vic-Dihydroxybenzenoid to extradiol ring cleavage; reference: Warhurst AM, Clarke KF, Hill RA, Holt RA, Fewson CA. Appl Environ Microbiol (1994) 60(4): 1137-45.
7. Phenylacetate + NADH + O2 => 2-Hydroxyphenylacetate + NAD+ + OH-; catalysed by phenylacetate hydroxylase (EC 1.14.14.-); rule bt0011: monosubstituted Benzenoid to Add o-OH; reference: Cox HH, Faber BW, Van Heiningen WN, Radhoe H, Doddema HJ, Harder W. Appl Environ Microbiol (1996) 62(4): 1471-4.
8. (2E,4Z)-2-Hydroxy-6-oxoocta-2,4,7-trienoate + H2O => cis-2-Hydroxypenta-2,4-dienoate + Acrylate + H+; catalysed by 2-hydroxymuconate semialdehyde hydrolase (EC 3.7.1.9); rule bt0040: 1-Aldo/keto-2,4-diene-5-ol to Carboxylate + 1-ene-4-one; reference: Warhurst AM, Clarke KF, Hill RA, Holt RA, Fewson CA. Appl Environ Microbiol (1994) 60(4): 1137-45.
9. 2-Hydroxyphenylacetate + NADH + O2 => Homogentisate + NAD+ + OH-; catalysed by 2-hydroxyphenylacetate hydroxylase (EC 1.14.13.-); rule bt0064: 1-Hydroxy-4-unsubstituted benzenoid to 1,4-Dihydroxybenzenoid derivative; reference: Cox HH, Faber BW, Van Heiningen WN, Radhoe H, Doddema HJ, Harder W. Appl Environ Microbiol (1996) 62(4): 1471-4.
10. cis-2-Hydroxypenta-2,4-dienoate + H2O => 4-Hydroxy-2-oxovalerate; catalysed by 2-oxopent-4-enoate hydratase (EC 4.2.1.80); rule bt0021: 1-Oxo 2- or 3-ene derivative to 1-Oxo-3-hydroxy derivative; reference: Lau PC, Bergeron H, Labbe D, Wang Y, Brousseau R, Gibson DT. Gene (1994) 146(1): 7-13.
11. Homogentisate + O2 => 4-Maleylacetoacetate + H+; catalysed by homogentisate 1,2-dioxygenase (EC 1.13.11.5); rule bt0174: 1,4-Dihydroxy-2-substituted to intrasubstituent ring cleavage; reference: Fernandez-Canon JM, Penalva MA. J Biol Chem (1995) 270(36): 21199-205.
12. 4-Hydroxy-2-oxovalerate => Acetaldehyde + Pyruvate; catalysed by 4-hydroxy-2-oxovalerate aldolase (EC 4.1.3.39); rule bt0043: 2-Oxo-4-hydroxycarboxylate to Aldehyde + Pyruvate; reference: Lau PC, Bergeron H, Labbe D, Wang Y, Brousseau R, Gibson DT. Gene (1994) 146(1): 7-13.
13. 4-Maleylacetoacetate => Fumarylacetoacetate; catalysed by maleylacetoacetate isomerase (EC 5.2.1.2); rule bt0290: 4-Maleylacetoacetate derivative to Fumarylacetoacetate derivative; reference: Hagedorn SR, Chapman PJ. J Bacteriol (1985) 163(2): 803-5.
Shares reactions with the pathways: 4-Chlorobiphenyl; Atropine; Ethylbenzene; Phenylacetate; Toluene; Tyrosine.

Text map:
          Styrene                            Styrene
     Exophiala jeanselmei         Rhodococcus rhodochrous NCIMB 13259
   Pseudomonas putida CA-3                      |
             |                                  |
             |                                  |
             | styrene                          | styrene
             | monooxygenase                    | dioxygenase
             |                                  |
             v                                  v
       Styrene oxide                    Styrene cis-glycol
             |                                  |
             |                                  |
             | styrene oxide                    | cis-glycol
             | isomerase                        | dehydrogenase
             |                                  |
             v                                  v
     Phenylacetaldehyde                  3-Vinylcatechol
             |                                  |
             |                                  |
             | phenylacetaldehyde               | catechol
             | dehydrogenase                    | 2,3-dioxygenase
             |                                  |
             v                                  v
       Phenylacetate                    2-Hydroxy-6-oxo-octa-
	     |                                 trienoate
	     |                                 /\
             v                                /  \
           to the                            /    \ 2-hydroxymuconate
       Phenylacetate                        /      \ semialdehyde hydrolase
          Pathway                          /        \
                                          v          v
                                    Acrylate  +   2-Hydroxypenta-
                                       |           2,4-dienoate
                                       |              |
                                       v              |
                                    to the            | 2-hydroxypenta-2,4-dienoate
                                    Acrylonitrile     | hydratase
                                    Pathway           |
                                                      v
                                           4-Hydroxy-2-oxovalerate
                                                     /\
                                                    /  \
                                                   /    \ 4-hydroxy-2-oxovalerate
                                                  /      \ aldolase
                                                 /        \
                                                v          v
                                         Acetaldehyde + Pyruvate
                                               |            |
                                               |            |
                                               |            |
                                               |            |
                                               v            v
                                         Intermediary  Intermediary
                                          Metabolism    Metabolism
                                            (KEGG)        (KEGG)